Candidate Homo sapiens genes, from OCR of the figure and alias matching: PLA2G2E, TP53, PLA2G1B, PLA2G3, PLA2G4D, NFKB1, CASP12, PLA2G2D, CASP14, PLA2G2C, CASP2, PLA2G10, CASP10, PLA2G12A, PLA2G2A, PLA2G4C, PLA2G6, CASP8, CASP1, PLA2G7, CASP9, PLA2G5, PLA2G2F, CASP3, PLA2G4A, CASP6, CASP7, PLA2G12B, CASP5, CASP4

Caption: Proposed model of the DEN-2 virus-induced apoptotic signaling pathways.
Paper: Potential Dengue Virus-Triggered Apoptotic Pathway in Human Neuroblastoma Cells: Arachidonic Acid, Superoxide Anion, and NF-κB Are Sequentially Involved. Jia-Tsrong Jan, et al. J Virol. 2000 Sep;74(18):8680-8691. PMC116379, FIG. 9
Pathway figure: Proposed model of the DEN-2 virus-induced apoptotic signaling pathways
